EC 1.1.1.217: benzyl-2-methyl-hydroxybutyrate dehydrogenase (BRENDA)
Synonyms: benzyl 2-methyl-3-hydroxybutyrate dehydrogenase

Protein in Saccharomyces cerevisiae: studied in [Furuichi 1985]
Natural substrates and products in Saccharomyces cerevisiae: 2 benzyl 2-methyl-3-oxobutyrate + 2 NADPH + 2 H+ <=> benzyl (2R,3S)-2-methyl-3-hydroxybutanoate + benzyl (2S,3S)-2-methyl-3-hydroxybutanoate + 2 NADP+ [Furuichi 1985]
Substrates and products in Saccharomyces cerevisiae: 2 benzyl 2-methyl-3-oxobutyrate + 2 NADPH + 2 H+ <=> benzyl (2R,3S)-2-methyl-3-hydroxybutanoate + benzyl (2S,3S)-2-methyl-3-hydroxybutanoate + 2 NADP+ (product: ratio syn-(2) and anti-(3) conformation 8:1 for purified enzyme) [Furuichi 1985]; no reduction of aldehydes or alcohols [Furuichi 1985]
Cofactors in Saccharomyces cerevisiae: NADP+ [Furuichi 1985]
Metals and ions in Saccharomyces cerevisiae: Ag+ (strong inhibition) [Furuichi 1985]; Cu2+ (strong inhibition) [Furuichi 1985]; Hg2+ (strong inhibition) [Furuichi 1985]; Ni2+ (strong inhibition) [Furuichi 1985]
Inhibitors (-) in Saccharomyces cerevisiae: FMN [Furuichi 1985]; KCN [Furuichi 1985]; NADH [Furuichi 1985]
KM in Saccharomyces cerevisiae: 0.42 mM for Benzyl 2-methyl-3-oxobutyrate [Furuichi 1985]; 4.2 mM for benzyl (2R,3S)-2-methyl-3-hydroxy-butanoate [Furuichi 1985]; 4.2 mM for benzyl(2S,3S)-2-methyl-3-hydroxybutanoate [Furuichi 1985]
Specific activity in Saccharomyces cerevisiae: 0.0063 µmol/min/mg (crude extract) [Furuichi 1985]; 0.9 µmol/min/mg (purified enzyme) [Furuichi 1985]
Subunits in Saccharomyces cerevisiae: monomer [Furuichi 1985]
Molecular weight in Saccharomyces cerevisiae: 31000 Da (SDS-PAGE) [Furuichi 1985]; 32000 Da (gel filtration) [Furuichi 1985]
pH optimum in Saccharomyces cerevisiae: 7 [Furuichi 1985]
pH range in Saccharomyces cerevisiae: 5-8 (less than 10% activity at pH 4 and 9) [Furuichi 1985]
Temperature optimum in Saccharomyces cerevisiae: 45 °C [Furuichi 1985]
Temperature range in Saccharomyces cerevisiae: 30-60 °C [Furuichi 1985]
pH stability in Saccharomyces cerevisiae: 6-8 (purified enzyme at pH 6-8, rapid loss of activity below pH 6 and above pH 9) [Furuichi 1985]
Thermal stability in Saccharomyces cerevisiae: 40 °C (rapid loss of activity above 40°C) [Furuichi 1985]

References:
[Furuichi 1985] Furuichi, A.; Akita, H.; Matsukura, H.; Oishi, T.; Horikoshi, K. Purification and properties of an asymmetric reduction enzyme of 2-methyl-3-oxobutyrate in baker's yeast (1985), Agric. Biol. Chem., 49, 2563-2570.